# Eribulin mesylate (USAN)
KEGG drug D08914
Also called: Eribulin mesilate (JP19); Halaven (TN)

Properties:
* Formula: C40H59NO11. CH4SO3
* Exact mass: 825.3969
* Mol weight: 826.00

Efficacy:
* Antineoplastic, Tubulin polymerization inhibitor

Diseases:
* Breast cancer
* Liposarcoma

Pathways of the targets:
* Gap junction (hsa04540)

Metabolism:
* Enzyme: CYP3A4

Class:
* Metabolizing enzyme substrate
* DG01633  CYP3A/CYP3A4 substrate
* DG02913  CYP3A4 substrate

Classification:
* Anatomical Therapeutic Chemical (ATC) classification > L ANTINEOPLASTIC AND IMMUNOMODULATING AGENTS > L01 ANTINEOPLASTIC AGENTS > L01X OTHER ANTINEOPLASTIC AGENTS > L01XX Other antineoplastic agents > L01XX41 Eribulin
* USP drug classification > Antineoplastics > Antineoplastics, Other > Antineoplastics, Miscellaneous > Eribulin
* Therapeutic category of drugs in Japan > 4  Agents affecting cellular function > 42  Antineoplastics > 429  Miscellaneous > 4291  Other Antitumors
* Drug groups > Metabolizing enzyme substrate > DG01633  CYP3A/CYP3A4 substrate > DG02913  CYP3A4 substrate
* Target-based classification of drugs > Not elsewhere classified > Cellular process > Cytoskeleton > TUBB
* Drugs listed in the Japanese Pharmacopoeia > Chemicals
* New drug approvals in the USA [br08319.html] > New molecular entities and new therapeutic biological products
* New drug approvals in Europe [br08329.html] > European public assessment reports (EPAR) authorised medicine
* New drug approvals in Japan [br08318.html] > Drugs with new active ingredients
* New drug approvals in the USA, Europe and Japan [br08328.html] > Approval dates by FDA, EMA and PMDA
* Drug metabolizing enzymes and transporters [br08309.html] > Drug metabolizing enzymes

Comment:
* Halichondrin B analog
* Therapeutic category: 4291
* ATC code: L01XX41
* Product: D08914<JP/US>

Cross-references:
* CAS: 441045-17-6
* PubChem: 96025597
* ChEBI: 70710
* LigandBox: D08914
